Caption: Wild type C. albicans enters the glycolysis pathway by converting mannitol to mannose, a step catalyzed by the NAD+-dependent mannitol dehydrogenase whose activity is sustained by CI via producing NAD+. CI dysfunction by deleting NUO2 inhibits hyphal growth, biofilm formation and gastrointestinal commensalism through at least two distinct mechanisms. For the first mechanism, deletion of NUO2 blocks the glycolytic pathway by decreasing availability of NAD+ and therefore inhibits hyphae and biofilm formation through an as yet uncharacterized way. For the second mechanism, cells lacking NUO2 produces high levels of ROS which triggers a mannitol-dependent signaling pathway involving Hog1 MAPK activation and Brg1 repression. In consequence, downregulation of HSGs inhibits the hyphal growth and biofilm development in a mannitol-dependent manner. By responding to nutrients available in gastrointestinal tract, C. albicans cells adjust CI activity to coordinate pathways required for hyphal morphogenesis and biofilm development that possibly promotes commensalism.
Paper: Mitochondrial complex I bridges a connection between regulation of carbon flexibility and gastrointestinal commensalism in the human fungal pathogen Candida albicans. Xinhua Huang, et al. PLoS Pathog. 2017 Jun;13(6):e1006414. PMC5469625, Fig 7
Pathway figure: Mitochondrial complex I bridges a connection between regulation of carbon flexibility and gastrointestinal commensalism in the human fungal pathogen Candida albicans
